Reaction: oxidized [electron-transfer flavoprotein] (MNXM1090203) + (2S)-2-methylbutanoyl-CoA (MNXM1364163) = reduced [electron-transfer flavoprotein] (MNXM1090204) + (2E)-2-methylbut-2-enoyl-CoA (MNXM1364002)
Not balanced or not checked.
Compounds:
- oxidized [electron-transfer flavoprotein] (MNXM1090203; rheaG:10685)
- (2S)-2-methylbutanoyl-CoA (MNXM1364163; chebi:88166), C26H40N7O17P3S, charge -4, SMILES CC[C@H](C)C(=O)SCCNC(=O)CCNC(=O)[C@H](O)C(C)(C)COP(=O)([O-])OP(=O)([O-])OC[C@H]1O[C@@H](N2C=NC3=C2N=CN=C3N)[C@H](O)[C@@H]1OP(=O)([O-])[O-]
- reduced [electron-transfer flavoprotein] (MNXM1090204; rheaG:10686)
- (2E)-2-methylbut-2-enoyl-CoA (MNXM1364002; chebi:57337), C26H38N7O17P3S, charge -4, SMILES C/C=C(\C)C(=O)SCCNC(=O)CCNC(=O)[C@H](O)C(C)(C)COP(=O)([O-])OP(=O)([O-])OC[C@H]1O[C@@H](N2C=NC3=C2N=CN=C3N)[C@H](O)[C@@H]1OP(=O)([O-])[O-]

The same reaction in each source database:
- Rhea: 2-methylbutanoyl-CoA + oxidized [electron-transfer flavoprotein] + H(+) = (2E)-2-methylbut-2-enoyl-CoA + reduced [electron-transfer flavoprotein]
- Rhea: (2S)-2-methylbutanoyl-CoA + oxidized [electron-transfer flavoprotein] + H(+) = (2E)-2-methylbut-2-enoyl-CoA + reduced [electron-transfer flavoprotein]

Names: short-chain 2-methylacyl-CoA dehydrogenase
EC numbers: 1.3.8.5 (short-chain 2-methylacyl-CoA dehydrogenase)
Source identifiers: Rhea 43780, Rhea 48256
MetaNetX MNXR168400
